Reaction catalysed:
- an N(2)-[(3R)-3-(2-saturated-acyloxy)acyl]-L-ornithine lipid + 3 S-adenosyl-L-methionine = an N,N,N-trimethylornithine lipid + 3 S-adenosyl-L-homocysteine + 3 H(+)
Rhea reactions: an N(2)-[(3R)-3-(2-saturated-acyloxy)acyl]-L-ornithine lipid + 3 S-adenosyl-L-methionine = an N,N,N-trimethylornithine lipid + 3 S-adenosyl-L-homocysteine + 3 H(+) (RHEA:20461)

Swiss-Prot proteins (1 in 1 organisms):
- Singulisphaera acidiphila (strain ATCC BAA-1392 / DSM 18658 / VKM B-2454 / MOB10): olsG (L0D9B6)

This is EC 2.1.1.344, ornithine lipid N-methyltransferase.
Class: Transferases (EC 2.-.-.-) > Transferring one-carbon groups (EC 2.1.-.-) > Methyltransferases (EC 2.1.1.-)
Comments:
- The enzyme, characterized from the bacterium Singulisphaera acidiphila, catalyzes three successive methylations of the terminal delta-nitrogen in ornithine lipids.
